Caption: A model for the ROS-mediated apoptosis of LH in HSC-3 cells. The mitochondrial pathway and JNK signaling pathway are involved in the regulation of apoptosis induced by LH. LH induces oxidative stress, enhances intracellular ROS, depolarizes the MMP, promotes expression of Bax/Bim, inhibits expression of Mcl-1 and activates the caspases cascade of caspase-9, caspase-3 and PARP, resulting in apoptosis of HSC-3 cells via the mitochondrial pathway. Simultaneously, LH successively promotes MKK4, JNK and c-Jun phosphorylation, resulting in apoptosis via the JNK signaling pathway. Furthermore, these two pathways may be connected via the interactions indicated in this model between JNK and Bax, c-Jun and Bim. ROS, reactive oxygen species; LH, lycorine hydrochloride; MMP, MMP, mitochondrial membrane potential; PARP, poly(ADP-ribose) polymerase 1.
Paper: Lycorine hydrochloride induces reactive oxygen species-mediated apoptosis via the mitochondrial apoptotic pathway and the JNK signaling pathway in the oral squamous cell carcinoma HSC-3 cell line. Min-Hui Li, et al. Oncol Lett. 2021 Mar;21(3):236. PMC7856689, F6
Pathway figure: Model for the ROS-mediated apoptosis of LH in HSC-3 cells
